gaboxadol
Mus musculus, Comparative Toxicogenomics Database, MeSH C015542

Interactions in context:
- GABRA1 protein affects the susceptibility to gaboxadol (PMID 12490572)
- GABRB2 protein affects the susceptibility to gaboxadol (PMID 12490572)
